Ple6, Cytochrome P450 (MITE MITE0000178; uniprot A0A6S6QP77, genpept BCI98774.1)

Organism: Rhodocybe pseudopiperita
Cluster: pleuromutilin (MIBiG BGC0002181)
Cofactors: Heme, Fe

Reaction 1: hydroxylation. Hydroxylation
  C=C[C@]1(C)C[C@@H](O)[C@]2(C)[C@H](C)CC[C@]3(CCC[C@H]32)[C@@H](C)[C@@H]1O => C=C[C@]1(C)C[C@@H](O)[C@]2(C)[C@H](C)CC[C@]3(CC[C@@H](O)[C@H]32)[C@@H](C)[C@@H]1O (Converts 11-hydroxypremutilin to 3,11-hydroxypremutilin) [intermediate]
  reaction SMARTS: [#6:1]/[#6@:2]1(-[#6:22]-[#6@@:20](/[#8:21])-[#6@:18]2(\[#6:19])-[#6@:12](/[#6:13])-[#6:11]-[#6:10]\[#6@:9]3(-[#6:17]-[#6:16]-[#6:15]\[#6@:14]-3-2)-[#6@@:7](/[#6:8])-[#6@@:5]-1\[#8:6])-[#6:3]=[#6:4]>>[#6:1]/[#6@:2]1(-[#6:22]-[#6@@:20](/[#8:21])-[#6@:18]2(\[#6:19])-[#6@:12](/[#6:13])-[#6:11]-[#6:10]\[#6@:9]3(-[#6:17]-[#6:16]-[#6@@:15](\[#8])-[#6@:14]\3-2)-[#6@@:7](/[#6:8])-[#6@@:5]-1\[#8:6])-[#6:3]=[#6:4]
  evidence: Heterologous expression; doi:10.1038/s41467-017-01659-1, doi:10.1002/cbic.201700434
Reaction 2: hydroxylation. Hydroxylation
  C=C[C@]1(C)C[C@@H](O)[C@]2(C)[C@H](C)CC[C@]3(CCC[C@H]32)[C@@H](C)C1 => C=C[C@]1(C)C[C@@H](O)[C@]2(C)[C@H](C)CC[C@]3(CC[C@@H](O)[C@H]32)[C@@H](C)C1 (Converts premutilin to 3-hydroxypremutilin) [intermediate]
  reaction SMARTS: [#6:1]/[#6@:2]1(-[#6:21]-[#6@@:19](/[#8:20])-[#6@:17]2(\[#6:18])-[#6@:11](/[#6:12])-[#6:10]-[#6:9]\[#6@:8]3(-[#6:16]-[#6:15]-[#6:14]\[#6@:13]-3-2)-[#6@@:6](/[#6:7])-[#6:5]-1)-[#6:3]=[#6:4]>>[#6:1]/[#6@:2]1(-[#6:21]-[#6@@:19](/[#8:20])-[#6@:17]2(\[#6:18])-[#6@:11](/[#6:12])-[#6:10]-[#6:9]\[#6@:8]3(-[#6:16]-[#6:15]-[#6@@:14](\[#8])-[#6@:13]\3-2)-[#6@@:6](/[#6:7])-[#6:5]-1)-[#6:3]=[#6:4]
  evidence: Heterologous expression; doi:10.1039/d2sc06638f, doi:10.1002/cbic.201700434

References: doi:10.1038/s41467-017-01659-1, doi:10.1002/cbic.201700434, doi:10.1039/d2sc06638f, doi:10.1038/srep25202